LST7 (SGD:S000003289)
GO-CAM causal activity model. Organism: Saccharomyces cerevisiae S288C.

Annotated activities:
- LST7 acts in positive regulation of TORC1 signaling (part of cellular response to amino acid stimulus) [PMID 26387955]
Other statements:
- LST7 (contributes to GTPase activator activity (input GTR2)) [PMID 26387955]
- LST7 (located in cytoplasm) [PMID 26387955]
- LST7 (located in cytosol) [PMID 26928762]
- LST7 (located in vacuolar membrane) [PMID 26387955]
- LST7 (part of FNIP-folliculin RagC/D GAP) [PMID 26387955]